Azacitidine
Rattus norvegicus, Comparative Toxicogenomics Database, MeSH D001374

Azacitidine results in increased expression of mRNA:
- Cdh2, Des, Gata4, Kdr, Myod1, Ncam1, Pecam1, Prom1, Tek (PMID 18037191)
- Bad, Bak1, Bik, Bok, Cdkn1a, Cdkn2a (PMID 21224363)
- Chst14, Creb3l4, Pitx3, Sox2, Tpd52, Wnt10b (PMID 27415467)
- Csf1, Il1b, Tnf (PMID 17156202)
- Myh7, Myl2 (PMID 17105402)
- Ptpro (PMID 14508512)
- Rpl4 (PMID 9813173)
- Tp53 (PMID 16427046)

Azacitidine results in increased expression of protein:
- Cryaa, Cryab, Myh7, Nme2, P4hb, Tnni3 (PMID 17105402)
- Des, Gata4, Gja1 (PMID 18037191)
- Tnnt2 (PMID 22496879)
- Tp53 (PMID 16427046)

Azacitidine results in decreased expression of protein:
- Anxa1, Ftl1, Mesd, Prdx4, Vim (PMID 17105402)
- Dnmt1, Pcna (PMID 19723570)
- Bglap (PMID 18037191)

Azacitidine results in decreased methylation of gene:
- Cdkn2a (PMID 21224363)

Interactions in context:
- [Azacitidine co-treated with entinostat] results in increased expression of BAD mRNA (PMID 21224363)
- [Azacitidine co-treated with entinostat] results in increased expression of BAK1 mRNA (PMID 21224363)
- [Azacitidine co-treated with entinostat] results in increased expression of BIK mRNA (PMID 21224363)
- [Azacitidine co-treated with entinostat] results in increased expression of BOK mRNA (PMID 21224363)
- [Azacitidine co-treated with entinostat] results in increased expression of CDKN1A mRNA (PMID 21224363)
- Azacitidine inhibits the reaction [potassium bromate results in increased expression of CDKN1A protein] (PMID 25015661)
- [Azacitidine co-treated with entinostat] results in decreased methylation of CDKN2A gene (PMID 21224363)
- [Azacitidine co-treated with entinostat] results in increased expression of CDKN2A mRNA (PMID 21224363)
- [Azacitidine co-treated with entinostat] results in decreased expression of DNMT1 protein (PMID 21224363)
- [Cisplatin co-treated with Azacitidine] results in decreased expression of DNMT1 protein (PMID 19723570)
- Azacitidine inhibits the reaction [potassium bromate results in increased phosphorylation of H2AX protein] (PMID 25015661)
- [Cisplatin co-treated with Azacitidine] results in decreased expression of PCNA protein (PMID 19723570)

Effects on cell and tissue processes:
- Azacitidine results in decreased G2/M transition of mitotic cell cycle, in Brain, Neural Stem Cells (PMID 16427046)
- Azacitidine results in increased positive regulation of apoptotic process, in PC12 Cells (PMID 9813173)
- Azacitidine promotes the reaction [potassium bromate results in increased positive regulation of cell death], in Kidney, Cell Line (PMID 25015661)
- Azacitidine results in increased positive regulation of neuron apoptotic process, in Brain, Neural Stem Cells (PMID 16427046)
